DNA 5-methylcytosine (Homo sapiens): relations recorded in Recon X
The pairs below are inferred automatically from reactions and complexes. Any citations are for those, not for the pair itself.

DNA 5-methylcytosine is produced from L-adenosylselenomethionine; S-adenosyl-L-methionine [PMID 1594447]; deoxyribonucleic acid [PMID 1594447].